Reactions of a pathway with the enzymes measured for them (part 1 of 5)
1. NAD+ + S-(-)-1-Phenylethanol <-> NADH + H+ + Acetophenone
   alcohol dehydrogenase (EC 1.1.1.1): Drosophila lebanonensis
2. H2O + Nitric oxide + Oxidized azurin <-> 2 H+ + Nitrite + Reduced azurin
3. 2 Nitric oxide + Reduced acceptor <-> H2O + Nitrous oxide + Acceptor
4. H2O + Ferricytochrome c + Nitric oxide <-> 2 H+ + Ferrocytochrome c + Nitrite
5. H+ + NADPH + 2 Nitric oxide <-> H2O + NADP+ + Nitrous oxide
   nitric oxide reductase (cytochrome c) (EC 1.7.2.5): Fusarium oxysporum CYP55A1 (P23295)
   inhibitors (-): Cl-
6. 3 NAD+ + H2O + Ammonium hydroxide <-> 3 NADH + 3 H+ + Nitrite
7. H2O + 3 NADP+ + Ammonium hydroxide <-> 3 H+ + 3 NADPH + Nitrite
8. NAD+ + 1,6-Dihydroxy-cis-2,4-cyclohexadiene-1-carboxylic acid <-> NADH + H+ + CO2 + Catechol
9. H2O + D-Glucose 1-phosphate <-> Phosphate + alpha-D-Glucose
10. D-Glucose 1-phosphate <-> alpha-D-Glucose 6-phosphate
   phosphoglucomutase (EC 5.4.2.2): Rattus norvegicus Pgm1 (P38652); Saccharomyces cerevisiae
11. H2O + 2-Hydroxyhexa-2,4-dienoate <-> 4-Hydroxy-2-oxohexanoate
   2-oxopent-4-enoate hydratase (EC 4.2.1.80): Burkholderia xenovorans LB400 mhpD (Q13VU0)
   cofactors: Mg2+
12. NAD+ + Coenzyme A + Butanal <-> NADH + H+ + Butanoyl-CoA
   acetaldehyde dehydrogenase (acetylating) (EC 1.2.1.10): Burkholderia xenovorans LB400 bphI (P51015), bphJ (Q79AF6); Clostridium beijerinckii
   butanal dehydrogenase (EC 1.2.1.57): Clostridium acetobutylicum
13. H+ + NADPH + Butanal <-> NADP+ + 1-Butanol
   With NAD(+) or NADP(+) as acceptor (EC 1.1.1): Arabidopsis thaliana AKR4C9 (Q0PGJ6), ChlADR1 (Q9FZ42), ChlADR2 (Q9SQR2), SDR2b (Q9ZUH5); Bacillus subtilis yhdN (P80874); Mus musculus Akr1c21 (Q91WR5)
   alcohol dehydrogenase (NADP+) (EC 1.1.1.2): Clostridium acetobutylicum; Escherichia coli yqhD (Q46856); Gallus gallus; Homo sapiens AKR1A1 (P14550); Mus musculus Akr1a1 (Q9JII6); Mycobacterium bovis adhC (P0A4X1); Mycobacterium smegmatis adhc1 (P0CH36); Saccharomyces cerevisiae; Sus scrofa AKR1A1 (P50578)
   prostaglandin-F synthase (EC 1.1.1.188): Bos taurus AKR1C3 (P52897)
   alcohol dehydrogenase (EC 1.1.1.1): Pyrococcus furiosus adhA (O73949)
   aldehyde reductase (EC 1.1.1.21): Candida intermedia; Cryptococcus flavus
14. NADH + H+ + Butanal <-> NAD+ + 1-Butanol
   alcohol dehydrogenase (EC 1.1.1.1): Coturnix coturnix japonica ADH1 (P19631); Equus caballus P00327; Homo sapiens ADH1B (P00325), ADH1C (P00326), ADH5 (P11766); Macaca mulatta ADH1A (P28469); Mesocricetus auratus; Moraxella sp. P81786; Rattus norvegicus Adh1 (P06757), Adh5 (P12711); Saimiri sciureus; Sulfolobus solfataricus adh (P39462)
   alcohol dehydrogenase (NADP+) (EC 1.1.1.2): Saccharomyces cerevisiae
   aldehyde reductase (EC 1.1.1.21): Candida intermedia
15. S-Adenosyl-L-methionine + Theobromine <-> S-Adenosyl-L-homocysteine + Caffeine
   caffeine synthase (EC 2.1.1.160): Camellia sinensis; Coffea arabica
16. S-Adenosyl-L-methionine + 7-Methylxanthine <-> S-Adenosyl-L-homocysteine + Theobromine
   caffeine synthase (EC 2.1.1.160): Camellia sinensis TCS1 (Q9FZN8); Coffea arabica
   theobromine synthase (EC 2.1.1.159): Coffea arabica MXMT1 (Q9AVJ9)
   Methyltransferases (EC 2.1.1): Camellia assamica TCS (A0A6C0WW36)
17. 2 S-Adenosyl-L-methionine + Uroporphyrinogen III <-> 2 S-Adenosyl-L-homocysteine + Precorrin 2
   uroporphyrinogen-III C-methyltransferase (EC 2.1.1.107): Methanobacterium ivanovii cobA (P29564)
18. NADP+ + 5-Methyltetrahydrofolate <-> H+ + NADPH + 5,10-Methylenetetrahydrofolate
   methylenetetrahydrofolate reductase [NAD(P)H] (EC 1.5.1.20): Homo sapiens MTHFR (P42898); Saccharomyces cerevisiae MET13 (P53128), MTHFR1 (Q9SE60); Sus scrofa
   cofactors: FAD
19. NAD+ + 5-Methyltetrahydrofolate <-> NADH + H+ + 5,10-Methylenetetrahydrofolate
   methylenetetrahydrofolate reductase [NAD(P)H] (EC 1.5.1.20): Arabidopsis thaliana MTHFR1 (Q9SE60); Escherichia coli metF (P0AEZ1); Leishmania major LMJF_36_6390 (Q4Q0B9); Saccharomyces cerevisiae
   cofactors: FAD
20. NADH + H+ + Nicotine blue <-> NAD+ + Nicotine blue leuco form
   nicotine blue oxidoreductase (EC 1.1.1.328): Arthrobacter nicotinovorans nboR (Q93NF6)
   cofactors: Riboflavin-5-phosphate
21. O2 + 4-Methoxybenzoate + Reduced acceptor <-> H2O + Formaldehyde + 4-Hydroxybenzoate + Acceptor
22. H2O + Benzoyl phosphate <-> Phosphate + Benzoate
   acylphosphatase (EC 3.6.1.7): Bos taurus ACYP1 (P41500); Drosophila melanogaster Acyp (P56544); Escherichia coli yccX (P0AB65); Gallus gallus ACYP1 (P07032); Homo sapiens ACYP1 (P07311), ACYP2 (P14621); Pyrococcus horikoshii acyP (P84142); Sulfolobus solfataricus acyP (Q97ZL0); Sus scrofa ACYP1 (P24540)
   inhibitors (-): Urea
23. O2 + Cholesterol <-> H2O2 + Cholest-4-en-3-one
24. NADP+ + Pyridoxine <-> H+ + NADPH + Pyridoxal
   pyridoxine 4-dehydrogenase (EC 1.1.1.65): Schizosaccharomyces pombe plr1 (O14295)
25. O2 + Pyridoxine <-> H2O2 + Pyridoxal
26. NAD+ + L-Homoserine <-> NADH + H+ + L-Aspartate 4-semialdehyde
27. NADP+ + L-Homoserine <-> H+ + NADPH + L-Aspartate 4-semialdehyde
   homoserine dehydrogenase (EC 1.1.1.3): Arabidopsis thaliana AKHSDH2 (O81852), AKHSDH1 (Q9SA18); Escherichia coli thrA (P00561); Saccharomyces cerevisiae
   activators (+): Alanine; Cysteine; Isoleucine; Serine; Valine
   inhibitors (-): Cysteine; L-Lysine; L-Threonine; Leucine; Threonine
28. ATP + L-Homoserine <-> ADP + O-Phospho-L-homoserine
   homoserine kinase (EC 2.7.1.39): Arabidopsis thaliana HSK (Q8L7R2); Escherichia coli thrB (P00547); Methanocaldococcus jannaschii thrB (Q58504)
   activators (+): K+; Mg2+
   inhibitors (-): 2-Amino-3-(phosphonoethyl)thiopropionate; 2-Amino-5-phosphonovalerate; L-Cysteine; L-Homoserine; L-Threonine; O-Phospho-L-serine
29. L-Rhamnose <-> L-Rhamnulose
   L-rhamnose isomerase (EC 5.3.1.14): Escherichia coli
30. L-Rhamnose <-> L-Rhamnofuranose
31. H2O + NADP+ + Phenylacetaldehyde <-> H+ + NADPH + Phenylacetic acid
   aminobutyraldehyde dehydrogenase (EC 1.2.1.19): Escherichia coli patD (P77674)
   phenylacetaldehyde dehydrogenase (EC 1.2.1.39): Aromatoleum aromaticum ebA4954 (Q5P171)
32. NAD+ + H2O + Phenylacetaldehyde <-> NADH + H+ + Phenylacetic acid
   aldehyde dehydrogenase (NAD+) (EC 1.2.1.3): Bos taurus; Equus caballus ALDH2 (P12762); Homo sapiens ALDH2 (P05091), ADH1A (P07327); Rattus norvegicus
   aminobutyraldehyde dehydrogenase (EC 1.2.1.19): Escherichia coli patD (P77674)
   phenylacetaldehyde dehydrogenase (EC 1.2.1.39): Aromatoleum aromaticum ebA4954 (Q5P171)
33. H2O + 2-Phenylacetamide <-> NH3 + Phenylacetic acid
   penicillin amidase (EC 3.5.1.11): Escherichia coli pac (P06875)
34. H2O + Cyclohexylsulfamate <-> Sulfate + Cyclohexylamine
35. ATP + Coenzyme A + 2-Furoate <-> Diphosphate + AMP + 2-Furoyl-CoA
36. D-Galactonate <-> H2O + 2-Dehydro-3-deoxy-D-galactonate
   gluconate dehydratase (EC 4.2.1.39): Sulfolobus solfataricus
37. Gallate <-> CO2 + 1,2,3-Trihydroxybenzene
38. NAD+ + trans-Cyclohexane-1,2-diol <-> NADH + H+ + 2-Hydroxycyclohexan-1-one
39. 3-Carboxy-2,5-dihydro-5-oxofuran-2-acetate <-> 3-Carboxy-cis,cis-muconate
40. H+ + NADPH + O2 + Toluene <-> H2O + NADP+ + o-Cresol
41. Fumarate + Toluene <-> Benzylsuccinate
42. Toluene <-> 4-Cresol
43. H+ + NADPH + O2 + Toluene <-> H2O + NADP+ + 3-Cresol
44. O2 + (S)-Mandelate + Tetrahydrobiopterin <-> H2O + 6,7-Dihydrobiopterin + (S)-4-Hydroxymandelate
45. (S)-Mandelate <-> (R)-Mandelate
46. Riboflavin-5-phosphate + (S)-Mandelate <-> Reduced FMN + alpha-Oxo-benzeneacetic acid
   (S)-mandelate dehydrogenase (EC 1.1.99.31): Pseudomonas putida mdlB (P20932)
47. 2-Methyleneglutarate <-> Methylitaconate
48. 2 H+ + 2 NADPH + O2 + Pentachlorophenol <-> Cl- + H2O + 2 NADP+ + Tetrachlorohydroquinone
   pentachlorophenol monooxygenase (EC 1.14.13.50): Sphingobium chlorophenolicum pcpB (P42535)
49. NADP+ + 3-Hydroxybenzyl alcohol <-> H+ + NADPH + 3-Hydroxybenzaldehyde
   With NAD(+) or NADP(+) as acceptor (EC 1.1.1): Arabidopsis thaliana AKR4C9 (Q0PGJ6)
50. Pyruvate + (2-Aminoethyl)phosphonate <-> L-Alanine + 2-Phosphonoacetaldehyde
51. 2-Chloro-2,5-dihydro-5-oxofuran-2-acetate <-> 3-Chloro-cis,cis-muconate
52. O2 + 3-O-Methylgallate <-> Methanol + 2-Pyrone-4,6-dicarboxylate
53. 2 H2O + 3,5-Dibromo-4-hydroxybenzonitrile <-> NH3 + 3,5-Dibromo-4-hydroxybenzoate
54. 2-Oxoglutarate + N-Succinyl-LL-2,6-diaminoheptanedioate <-> L-Glutamate + N-Succinyl-2-L-amino-6-oxoheptanedioate
55. H2O + N-Succinyl-LL-2,6-diaminoheptanedioate <-> Succinate + LL-2,6-Diaminoheptanedioate
   succinyl-diaminopimelate desuccinylase (EC 3.5.1.18): Escherichia coli dapE (P0AED7); Haemophilus influenzae dapE (P44514); Salmonella typhimurium
   activators (+): Co2+; Zn2+
   inhibitors (-): DD-2,6-Diaminoheptanedioate; meso-2,6-Diaminoheptanedioate
   cofactors: Zn2+
56. 2-Hydroxy-2-hydropyrone-4,6-dicarboxylate <-> 4-Carboxy-2-hydroxymuconate semialdehyde
57. NAD+ + 2-Hydroxy-2-hydropyrone-4,6-dicarboxylate <-> NADH + H+ + 2-Pyrone-4,6-dicarboxylate
58. NADP+ + 2-Hydroxy-2-hydropyrone-4,6-dicarboxylate <-> H+ + NADPH + 2-Pyrone-4,6-dicarboxylate
59. O2 + 3,4-Dihydroxy-9,10-secoandrosta-1,3,5(10)-triene-9,17-dione <-> 3-Hydroxy-5,9,17-trioxo-4,5:9,10-disecoandrosta-1(10),2-dien-4-oate
   3,4-dihydroxy-9,10-secoandrosta-1,3,5(10)-triene-9,17-dione 4,5-dioxygenase (EC 1.13.11.25): Mycobacterium tuberculosis
60. trans-O-Hydroxybenzylidenepyruvate <-> 2-Hydroxychromene-2-carboxylate
61. NAD+ + cis-2,3-Dihydro-2,3-dihydroxybiphenyl <-> NADH + H+ + Biphenyl-2,3-diol
62. NAD+ + 4-Sulfobenzyl alcohol <-> NADH + H+ + 4-Sulfobenzaldehyde
63. NAD+ + H2O + Chloroacetaldehyde <-> NADH + H+ + Chloroacetic acid
   aldehyde dehydrogenase (NAD+) (EC 1.2.1.3): Equus caballus ALDH2 (P12762)
64. NADP+ + Dihydrophloroglucinol <-> H+ + NADPH + Phloroglucinol
65. NAD+ + 1,6-Dihydroxy-5-methylcyclohexa-2,4-dienecarboxylate <-> NADH + H+ + CO2 + 2,3-Dihydroxytoluene
66. NAD+ + 2-Methylbenzyl alcohol <-> NADH + H+ + 2-Methylbenzaldehyde
67. NAD+ + Styrene cis-glycol <-> NADH + H+ + 3-Vinylcatechol
68. H2O + cis-1,3-Dichloropropene <-> HCl + cis-3-Chloro-2-propene-1-ol
69. gamma-Hexachlorocyclohexane <-> HCl + gamma-Pentachlorocyclohexene
70. NAD+ + 3,6-Dichloro-cis-1,2-dihydroxycyclohexa-3,5-diene <-> NADH + H+ + 3,6-Dichlorocatechol
71. H2O + Parathion <-> p-Nitrophenol + Diethylthiophosphoric acid
72. Ethylbenzene <-> 2 H+ + Styrene
73. H2O + Acceptor + Ethylbenzene <-> Reduced acceptor + (S)-1-Phenylethanol
74. H2O + cis-2-Chloro-4-carboxymethylenebut-2-en-1,4-olide <-> 2-Chloromaleylacetate
75. cis-2-Chloro-4-carboxymethylenebut-2-en-1,4-olide <-> trans-2-Chloro-4-carboxymethylenebut-2-en-1,4-olide
76. Beta-1,2,3,4,5,6-hexachlorocyclohexane <-> 2 Cl- + Delta-3,4,5,6-tetrachlorocyclohexene
77. H2O + Paraoxon <-> p-Nitrophenol + Diethylphosphoric acid
   aryldialkylphosphatase (EC 3.1.8.1): Brevundimonas diminuta opd (P0A434); Homo sapiens PON1 (P27169)
   cofactors: Ca2+; Cd2+; Co2+; Zn2+
78. H2O + Biuret <-> NH3 + Urea-1-carboxylate
   biuret amidohydrolase (EC 3.5.1.84): Rhizobium leguminosarum biuH (Q1M7F4)
79. O2 + 2 Atrazine <-> 2 Acetone + 2 Deisopropylatrazine
80. O2 + 2 Atrazine <-> 2 Acetaldehyde + 2 Deethylatrazine
81. H2O + Atrazine <-> HCl + Hydroxyatrazine
82. H2O + CO2 + Phenolic phosphate <-> Phosphate + 4-Hydroxybenzoate
83. ATP + Coenzyme A + Cyclohexane-1-carboxylate <-> Diphosphate + AMP + Cyclohexane-1-carboxyl-CoA
84. CH3-R + 1-Phenanthrol <-> Ciliary neurotrophic factor receptor alpha + 1-Methoxyphenanthrene
85. 2 H2O + NH3 + 6 Ferricytochrome c <-> 7 H+ + 6 Ferrocytochrome c + Nitrite
86. H2O + (R)-Mandelamide <-> NH3 + (R)-Mandelate
87. ATP + D-Fructose <-> ADP + D-Fructose 1-phosphate
   ketohexokinase (EC 2.7.1.3): Bos taurus KHK (Q0II75); Homo sapiens KHK (P50053); Rattus norvegicus Khk (Q02974)
   6-phosphofructokinase (EC 2.7.1.11): Aeropyrum pernix APE_0012 (Q9YG89)
   activators (+): K+; Phosphocreatine
   inhibitors (-): D-Tagatose; GDP
   cofactors: K+; Mg2+
88. Protein N-phosphohistidine + D-Fructose <-> D-Fructose 1-phosphate + Protein histidine
   protein-Npi-phosphohistidine---D-fructose phosphotransferase (EC 2.7.1.202): Escherichia coli fruB (P17127), fruA (P20966); Salmonella typhimurium
89. NAD+ + cis-3-(3-Carboxyethenyl)-3,5-cyclohexadiene-1,2-diol <-> NADH + H+ + trans-2,3-Dihydroxycinnamate
90. NAD+ + 3-Chloro-cis-1,2-dihydroxycyclohexa-3,5-diene <-> NADH + H+ + 3-Chlorocatechol
91. Tetralin <-> 5,6,7,8-Tetrahydro-2-naphthoic acid
92. Fumarate + 2-Methylnaphthalene <-> Naphthyl-2-methyl-succinic acid
93. cis-1,2-Dihydroxy-1,2-dihydro-7-methylnaphthalene <-> 4-Methylsalicylate
94. H2O + Cyromazine <-> NH3 + N-Cyclopropylammeline
95. 3-Hydroxyaminophenol <-> Aminohydroquinone
96. H2O + 4-Fluoromuconolactone <-> 2-Maleylacetate + HF
   carboxymethylenebutenolidase (EC 3.1.1.45): Pseudomonas reinekei
97. H2O + alpha-D-Glucose 1-phosphate <-> Phosphate + alpha-D-Glucose
98. alpha-D-Glucose 1-phosphate <-> alpha-D-Glucose 6-phosphate
   phosphoglucomutase (EC 5.4.2.2): Bacillus cereus; Bacillus subtilis pgcA (P18159); Drosophila melanogaster Pgm1 (Q9VUY9); Homo sapiens PGM3 (O95394), PGM1 (P36871), PGM2 (Q96G03); Lactococcus lactis subsp. cremoris; Micrococcus luteus; Pseudomonas aeruginosa algC (P26276); Saccharomyces cerevisiae PRM15 (Q03262); Solanum tuberosum
   phosphomannomutase (EC 5.4.2.8): Homo sapiens PMM1 (Q92871)
   activators (+): Ethylenediaminetetraacetic acid; alpha-D-Glucose 1,6-bisphosphate
   inhibitors (-): 2,3-Bisphospho-D-glycerate; 2,3-Bisphosphoglycerate; D-Fructose 1,6-bisphosphate; GTP; Hg2+; UTP; alpha-D-Ribose 1-phosphate
   cofactors: D-Glucose 1,6-bisphosphate; Mg2+; alpha-D-Glucose 1,6-bisphosphate
99. 2 Electron-transferring flavoprotein + Benzylsuccinyl-CoA <-> 2 Reduced electron-transferring flavoprotein + E-Phenylitaconyl-CoA
100. H2O + Trimethylamine + Electron-transferring flavoprotein <-> Formaldehyde + Dimethylamine + Reduced electron-transferring flavoprotein
101. H2O + Dimethylamine + Electron-transferring flavoprotein <-> Formaldehyde + Methylamine + Reduced electron-transferring flavoprotein
102. Glutaryl-CoA + Electron-transferring flavoprotein <-> CO2 + Crotonoyl-CoA + Reduced electron-transferring flavoprotein
   glutaryl-CoA dehydrogenase (EC 1.3.8.6): Homo sapiens GCDH (Q92947); Sus scrofa
103. Acceptor + Hydrazine <-> Reduced acceptor + Nitrogen
104. O2 + 2,3-Bis(4-hydroxyphenyl)-1,2-propanediol <-> 4-Hydroxybenzoate + 4-Hydroxyphenacyl alcohol
105. H2O + 4-Nitrophenyl phosphate <-> Phosphate + p-Nitrophenol
   phosphoinositide 5-phosphatase (EC 3.1.3.36): Schizosaccharomyces pombe syj1 (O43001)
   [pyruvate dehydrogenase (acetyl-transferring)]-phosphatase (EC 3.1.3.43): Rattus norvegicus Pdp1 (O88483)
   acid phosphatase (EC 3.1.3.2): Escherichia coli aphA (P0AE22); Glycine max PAP (Q09131); Homo sapiens ACP5 (P13686), ACP3 (P15309); Ipomoea batatas PAP1 (Q9SE00); Lupinus luteus; Musa acuminata; Phaseolus vulgaris P80366; Salmonella typhimurium aphA (Q540U1); Solanum lycopersicum P83379, P83380
   alkaline phosphatase (EC 3.1.3.1): Bos taurus ALPI (P19111); Escherichia coli phoA (P00634); Homo sapiens ALPL (P05186), ALPI (P09923)
   inositol-phosphate phosphatase (EC 3.1.3.25): Bos taurus IMPA1 (P20456); Homo sapiens IMPA1 (P29218)
   protein-tyrosine-phosphatase (EC 3.1.3.48): Arabidopsis thaliana CDC25 (Q8GY31); Bacillus subtilis ywqE (P96717); Bos taurus ACP1 (P11064); Homo sapiens PTPN2 (P17706), PTPN1 (P18031), DUSP1 (P28562), PTPN11 (Q06124), DUSP23 (Q9BVJ7), DUSP15 (Q9H1R2), DUSP22 (Q9NRW4); Mus musculus Eya3 (P97480), Eya1 (P97767); Rattus norvegicus; Saccharomyces cerevisiae CDC14 (Q00684); Staphylococcus aureus arsC (P0A006); Vaccinia virus OPG106 (P07239); Variola virus H1L (P0DOQ6); Yersinia enterocolitica yopH (P15273)
   sugar-phosphatase (EC 3.1.3.23): Lactococcus lactis subsp. lactis
   phospholipase D (EC 3.1.4.4): Streptomyces chromofuscus pld (Q8KRU5)
   4-nitrophenylphosphatase (EC 3.1.3.41): Oryza sativa ACR2.2 (Q10SX6), ACR2.1 (Q336V5); Rattus norvegicus
   Phosphoric monoester hydrolases (EC 3.1.3): Arabidopsis thaliana PTEN2A (Q9LT75); Bombyx mori EPP (Q7YTB0); Escherichia coli cca (P06961); Homo sapiens PTPN7 (P35236), PPM1A (P35813), PTPRR (Q15256), PTPRO (Q16827), DUSP13A (Q6B8I1), DUSP10 (Q9Y6W6); Mus musculus Mdp1 (Q9D967)
   enzyme (EC ): Methanocaldococcus jannaschii patS (Q58378)
   phosphoprotein phosphatase (EC 3.1.3.16): Escherichia coli pphC (P76395); Homo sapiens PHLPP1 (O60346), CTDNEP1 (O95476), PHLPP2 (Q6ZVD8); Rattus norvegicus; Saccharomyces cerevisiae PTC7 (P38797); Streptococcus pyogenes pppL (Q99YM9)
   N-acylneuraminate-9-phosphatase (EC 3.1.3.29): Rattus norvegicus Nanp (Q5M969)
   5'-nucleotidase (EC 3.1.3.5): Escherichia coli ushA (P07024)
   nucleotidase (EC 3.1.3.31): Rattus norvegicus
   lipid-phosphate phosphatase (EC 3.1.3.76): Homo sapiens EPHX2 (P34913); Rattus norvegicus Ephx2 (P80299)
   acylphosphatase (EC 3.6.1.7): Homo sapiens ACYP1 (P07311)
   phosphoglycolate phosphatase (EC 3.1.3.18): Thermoplasma acidophilum Ta0175 (Q9HLQ2)
   5'-deoxynucleotidase (EC 3.1.3.89): Escherichia coli yfbR (P76491); Saccharomyces cerevisiae YGK1 (P53144)
   beta-phosphoglucomutase (EC 5.4.2.6): Lactococcus lactis subsp. lactis
   (EC -): Bacteroides thetaiotaomicron
   activators (+): Co2+; CoCl2; HPr S46A; HPr S46D; Mg2+; Mn2+; Ni2+
   inhibitors (-): 1,10-Phenanthroline; 15-Hydroxykaur-9(11),16-dien-19-oic acid; 2-(Oxalylamino)-4,5,6,7-tetrahydro-thieno[2,3-C]pyridine-3-carboxylic acid; 2-(Oxalylamino)-benzoic acid; 3-(Oxalylamino)-naphthalene-2-carboxylic acid; 3alpha-Cinnamoyloxypterokaurene L3; 4-(Aminosulfonyl)-7-fluoro-2,1,3-benzoaxadiazole; 6-(Oxalylamino)-1H-indole-7-carboxylic acid; 7-(2-((1H-Imidazol-2-yl)thio)ethoxy)-2-phenyl-4H-chromen-4-one; 7-(2-(1H-1,2,4-Triazol-1-yl)ethoxy)-2-phenyl-4H-chromen-4-one; 7-(2-(2-Methyl-5-nitro-1H-imidazol-1-yl)ethoxy)-2-phenyl-4H-chromen-4-one; 7-(2-(4-Nitro-1H-imidazol-1-yl)ethoxy)-2-phenyl-4H-chromen-4-one; 7-(2-(5-Methyl-1H-tetrazol-1-yl)ethoxy)-2-phenyl-4H-chromen-4-one; 7-(3-(4-Nitro-1H-imidazol-1-yl)propoxy)-2-phenyl-4H-chromen-4-one; 7-(4-((1H-Imidazol-2-yl)thio)butoxy)-2-phenyl-4H-chromen-4-one; 7-(4-(1H-1,2,4-Triazol-1-yl)butoxy)-2-phenyl-4H-chromen-4-one; 7-(4-(2-Methyl-5-nitro-1H-imidazol-1-yl)butoxy)-2-phenyl-4H-chromen-4-one; 7-(4-(5-Methyl-1H-tetrazol-1-yl)butoxy)-2-phenyl-4H-chromen-4-one; AMP; Abietate; Arsenate; Bismuth3+; Ca2+; Concanavalin A; Continentalic acid; Cu2+; Dehydroabietic acid; Dihydroabietic acid; Dipicolinic acid; Ent-3beta-Angeloyloxykaur-16-en-19-oic acid; Ent-3beta-Tigloyloxykaur-16-en-19-oic acid; Ethylenediaminetetraacetic acid; Isopimaric acid; L-Cysteine; L-Homoarginine; L-Leucine; L-Phenylalanine; L-Tartrate; Li+; Molybdate; Ni2+; Oleanolic acid; Phosphate; Tetrachyrin; Tetranitromethan; Thiophosphate; Vanadate; Zn2+; ortho-Vanadate
   cofactors: Ca2+; Co2+; Fe3+; Mg2+; Mn2+; Ni2+; Zn2+
106. NAD+ + cis-2,3-Dihydro-2,3-dihydroxy-4'-chlorobiphenyl <-> NADH + H+ + 2,3-Dihydroxy-4'-chlorobiphenyl
107. Sedoheptulose 1,7-bisphosphate <-> Glycerone phosphate + D-Erythrose 4-phosphate
   fructose-bisphosphate aldolase (EC 4.1.2.13): Cyanophora paradoxa; Ricinus communis; Saccharomyces cerevisiae; Spinacia oleracea; Synechocystis sp.; Vigna radiata
108. H2O + Sedoheptulose 1,7-bisphosphate <-> Phosphate + Sedoheptulose 7-phosphate
   sedoheptulose-bisphosphatase (EC 3.1.3.37): Spinacia oleracea O20252; Synechococcus elongatus Synpcc7942_0505 (Q31QY2); Triticum aestivum P46285
   inhibitors (-): Ca2+; Fructose 2,6-bisphosphate
   cofactors: Mg2+
109. NAD+ + 1-Hydroxymethylnaphthalene <-> NADH + H+ + 1-Naphthaldehyde
110. cis-1,2-Dihydroxy-1,2-dihydro-8-carboxynaphthalene <-> 1,2-Dihydroxy-8-carboxynaphthalene
111. 3 H+ + O2 + 4-Nitrocatechol <-> H2O + Nitrite + Benzene-1,2,4-triol
112. NAD+ + cis-1,2-Dihydronaphthalene-1,2-diol <-> NADH + H+ + Naphthalene-1,2-diol
113. (R)-3-Hydroxybutanoyl-CoA <-> H2O + Crotonoyl-CoA
   enoyl-CoA hydratase 2 (EC 4.2.1.119): Aeromonas caviae phaJ (O32472); Rhodospirillum rubrum phaJ (Q2RQ36)
114. NADP+ + (R)-3-Hydroxybutanoyl-CoA <-> H+ + NADPH + Acetoacetyl-CoA
   acetoacetyl-CoA reductase (EC 1.1.1.36): Mycobacterium smegmatis mabA (P71534)
   3-oxoacyl-[acyl-carrier-protein] reductase (EC 1.1.1.100): Spinacia oleracea
115. H2O + O2 + Pyridoxamine <-> NH3 + H2O2 + Pyridoxal
116. Oxaloacetate + Pyridoxamine <-> L-Aspartate + Pyridoxal
   pyridoxamine---oxaloacetate transaminase (EC 2.6.1.31): Escherichia coli; Oryctolagus cuniculus; Sus scrofa
117. Pyruvate + Pyridoxamine <-> L-Alanine + Pyridoxal
   pyridoxamine---pyruvate transaminase (EC 2.6.1.30): Rhizobium loti ppaT (Q988B8)
118. 2-Oxoglutarate + Pyridoxamine <-> D-Glutamate + Pyridoxal
   pyridoxamine---oxaloacetate transaminase (EC 2.6.1.31): Sus scrofa
119. NAD+ + 3,4,6-Trichloro-cis-1,2-dihydroxycyclohexa-3,5-diene <-> NADH + H+ + 3,4,6-Trichlorocatechol
120. Carbamoyl phosphate + Oxamate <-> Phosphate + Oxalureate
121. L-Ribulose 5-phosphate <-> D-Xylulose 5-phosphate
   L-ribulose-5-phosphate 4-epimerase (EC 5.1.3.4): Escherichia coli araD (P08203)
   cofactors: Co2+; Mg2+; Mn2+; Zn2+
122. L-Ribulose 5-phosphate <-> L-Xylulose 5-phosphate
123. NADP+ + Fluoren-9-ol <-> H+ + NADPH + Fluoren-9-one
124. NAD+ + Fluoren-9-ol <-> NADH + H+ + Fluoren-9-one
125. Parapyruvate <-> 2 Pyruvate
126. Parapyruvate <-> H2O + 4-Methylene-2-oxoglutarate
127. 3-Hydroxy-2-methylpyridine-4,5-dicarboxylate <-> CO2 + 3-Hydroxy-2-methylpyridine-5-carboxylate
128. NADH + H+ + 3-Hydroxy-2-methylpyridine-4,5-dicarboxylate <-> NAD+ + H2O + 2-Methyl-3-hydroxy-5-formylpyridine-4-carboxylate
   With NAD(+) or NADP(+) as acceptor (EC 1.1.1): Pseudomonas sp.
   inhibitors (-): 4-Deoxy-Isopyridoxal; Pyridoxal; Pyridoxal phosphate; Salicylaldehyde
129. (S)-3-Hydroxybutanoyl-CoA <-> H2O + Crotonoyl-CoA
   3-hydroxypropionyl-CoA dehydratase (EC 4.2.1.116): Metallosphaera sedula atpA (A4Y189)
   enoyl-CoA hydratase (EC 4.2.1.17): Arabidopsis thaliana; Bos taurus ECHS1 (Q58DM8); Homo sapiens ECHS1 (P30084), EHHADH (Q08426)
   inhibitors (-): Acetoacetyl-CoA
130. NAD+ + (S)-3-Hydroxybutanoyl-CoA <-> NADH + H+ + Acetoacetyl-CoA
   3-hydroxyacyl-CoA dehydrogenase (EC 1.1.1.35): Escherichia coli fadA (P21151), fadB (P21177); Homo sapiens HSD17B10 (Q99714); Rattus norvegicus
   3-hydroxy-2-methylbutyryl-CoA dehydrogenase (EC 1.1.1.178): Rattus norvegicus
131. NADP+ + (S)-3-Hydroxybutanoyl-CoA <-> H+ + NADPH + Acetoacetyl-CoA
   3-hydroxyacyl-CoA dehydrogenase (EC 1.1.1.35): Rattus norvegicus
132. NAD+ + H2O + 5-Aminopentanal <-> NADH + H+ + 5-Aminopentanoate
   aldehyde dehydrogenase (NAD+) (EC 1.2.1.3): Homo sapiens ALDH9A1 (P49189)
133. NAD+ + Coenzyme A + Propanal <-> NADH + H+ + Propanoyl-CoA
   acetaldehyde dehydrogenase (acetylating) (EC 1.2.1.10): Burkholderia xenovorans LB400 bphI (P51015), bphJ (Q79AF6)
   propanal dehydrogenase (CoA-propanoylating) (EC 1.2.1.87): Burkholderia xenovorans bphI (P51015), bphJ (Q79AF6); Thermus thermophilus bphI (P51015), TTHB247 (Q53WH9), TTHB246 (Q53WI0)
   butanal dehydrogenase (EC 1.2.1.57): Clostridium acetobutylicum
134. Pyruvate + Propanal <-> 4-Hydroxy-2-oxohexanoate
   4-hydroxy-2-oxovalerate aldolase (EC 4.1.3.39): Burkholderia xenovorans LB400 bphI (P51015), bphJ (Q79AF6)
   4-hydroxy-2-oxoheptanedioate aldolase (EC 4.1.2.52): Escherichia coli hpcH (Q47098)
   Aldehyde-lyases (EC 4.1.2): Escherichia coli hpcH (Q47098)
   4-hydroxy-2-oxohexanoate aldolase (EC 4.1.3.43): Burkholderia xenovorans bphI (P51015), TTHB247 (Q53WH9); Thermus thermophilus TTHB246 (Q53WI0), bphJ (Q79AF6)
   cofactors: Co2+; Mn2+
135. Pyruvate + ATP + Hydrogencarbonate <-> ADP + Phosphate + Oxaloacetate
   pyruvate carboxylase (EC 6.4.1.1): Bacillus thermodenitrificans pycA (Q05FZ3); Homo sapiens PC (P11498); Mustela vison; Saccharomyces cerevisiae PYC1 (P11154)
   activators (+): Acetyl-CoA; K+
   cofactors: Mg2+
136. ATP + Hydrogencarbonate + Propanoyl-CoA <-> ADP + Phosphate + (S)-2-Methyl-3-oxopropanoyl-CoA
   propionyl-CoA carboxylase (EC 6.4.1.3): Homo sapiens PCCA (P05165), PCCB (P05166)
   acetyl-CoA carboxylase (EC 6.4.1.2): Alopecurus myosuroides; Festuca rubra; Zea mays
137. ATP + Acetyl-CoA + Hydrogencarbonate <-> ADP + Phosphate + Malonyl-CoA
   acetyl-CoA carboxylase (EC 6.4.1.2): Alopecurus myosuroides; Elaeis guineensis; Escherichia coli accD (P0A9Q5), accA (P0ABD5), accB (P0ABD8), accC (P24182); Festuca rubra; Gallus gallus ACAC (P11029); Homo sapiens ACACB (O00763), ACACA (Q13085); Rattus norvegicus Acacb (Q1HEC0); Zea mays
   biotin carboxylase (EC 2.1.3.15 6.3.4.14): Mycobacterium tuberculosis accD4 (O53578), accE5 (P96886), accA3 (P96890), accD5 (P9WQH7)
   activators (+): Citrate
   inhibitors (-): Fluazifop; Moiramide B; Palmitoyl-CoA; Quizalofop
   cofactors: Biotin; Mg2+
138. H2O + Acceptor + Formylmethanofuran <-> CO2 + Reduced acceptor + Methanofuran
139. Formylmethanofuran + 5,6,7,8-Tetrahydromethanopterin <-> Methanofuran + 5-Formyl-5,6,7,8-tetrahydromethanopterin
140. ATP + Glucose <-> ADP + Glucose 6-phosphate
   hexokinase (EC 2.7.1.1): Ascaris suum Q6SYC5; Aspergillus niger hxk (O93964); Bos taurus HK1 (P27595); Canis familiaris; Entamoeba histolytica HXK1 (Q27647); Homo sapiens HK1 (P19367); Leishmania mexicana HK (Q4VT68); Mus musculus Hk2 (O08528), Hk1 (P17710); Oncorhynchus mykiss; Oryctolagus cuniculus; Plasmodium falciparum HK (Q02155); Rattus norvegicus Gck (P17712), Hk2 (P27881); Saccharomyces cerevisiae HXK1 (P04806), HXK2 (P04807); Schistosoma mansoni Q26609; Toxoplasma gondii HXK (Q969A8); Triticum aestivum Q52QT9; Ustilago maydis
   glucokinase (EC 2.7.1.2): Bufo marinus; Escherichia coli glk (P0A6V8); Geobacillus stearothermophilus; Rattus norvegicus Gck (P17712), Gckr (Q07071); Saccharomyces cerevisiae GLK1 (P17709); Streptococcus mutans; Sus scrofa
   glucokinase (EC 2.7.1.1 2.7.1.2): Rattus norvegicus
   N-acetylglucosamine kinase (EC 2.7.1.59): Escherichia coli nagK (P75959)
   activators (+): Phosphate
   inhibitors (-): 1,5-Anhydro-D-glucitol 6-phosphate; 1,5-Anhydroglucitol 6-phosphate; 2-Phospho-D-glycerate; AMP; Citrate; Cu2+; D-Erythrose 4-phosphate; D-Glyceraldehyde 3-phosphate; D-Mannose; D-Ribose 5-phosphate; D-Ribulose 5-phosphate; D-Xylose; D-Xylulose 5-phosphate; Diphosphate; Fructose; Fructose 6-phosphate; Glucose 1,6-diphosphate; Glycerate 3-phosphate; Glycerone phosphate; Hycanthone; Mannose 6-phosphate; N-((N-Glycylglycyl)glycyl)-2-amino-2-deoxy-D-glucose; N-(6-Aminohexanoyl)-2-amino-2-deoxy-D-glucose; N-(Glycylglycyl)-2-amino-2-deoxy-D-glucose; N-Acetylglucosamine; S-Nitrosoglutathione; alpha-D-Mannoheptulopyranose
   cofactors: Mg2+
141. H2O + 2,6-Dihydroxypseudooxynicotine <-> 2,6-Dihydroxypyridine + 4-(Methylamino)butyrate
   2,6-dihydroxypseudooxynicotine hydrolase (EC 3.7.1.19): Arthrobacter nicotinovorans Q93NG6
142. 2 H2O + OH- + Acceptor + Trithionate <-> Reduced acceptor + 3 HSO3-
143. O2 + 2,5-Dihydroxypyridine <-> H+ + N-Formylmaleamate
   2,5-dihydroxypyridine 5,6-dioxygenase (EC 1.13.11.9): Pseudomonas putida
144. H2O + trans-3-Chloroacrylic acid <-> 3-Oxopropanoate + HCl
   In C-halide compounds (EC 3.8.1): Pseudomonas pavonaceae caaD2 (Q9EV84), caaD1 (Q9EV85)
145. H2O + NADP+ + Nicotinate <-> H+ + NADPH + 6-Hydroxynicotinate
146. ADP + Phosphate + 3-Hydroxypropanoyl-CoA <-> ATP + Coenzyme A + 3-Hydroxypropanoate
147. 3-Hydroxypropanoyl-CoA <-> H2O + Acryloyl-CoA
   3-hydroxypropionyl-CoA dehydratase (EC 4.2.1.116): Metallosphaera sedula atpA (A4Y189)
   enoyl-CoA hydratase (EC 4.2.1.17): Homo sapiens ECHS1 (P30084)
148. NADP+ + Isocitrate <-> H+ + NADPH + Oxalosuccinate
   isocitrate dehydrogenase (NADP+) (EC 1.1.1.42): Escherichia coli icd (P08200); Mycobacterium bovis icd (P65098); Mycobacterium smegmatis; Mycobacterium tuberculosis icd-1 (P9WKL1)
   cofactors: Mg2+
149. NADP+ + Isocitrate <-> H+ + NADPH + CO2 + 2-Oxoglutarate
   isocitrate dehydrogenase (NADP+) (EC 1.1.1.42): Acidithiobacillus thiooxidans; Archaeoglobus fulgidus icd (O29610), icd (P08200); Bacillus subtilis icd (P39126); Bifidobacterium longum; Bos taurus IDH1 (Q9XSG3); Escherichia coli icd (O29610), icd (P08200); Halobacterium volcanii icd (D4GU92); Homo sapiens IDH1 (O75874), IDH2 (P48735); Mycobacterium tuberculosis; Oryctolagus cuniculus IDH1 (G1SI20); Pisum sativum Q6R6M7; Plasmodium falciparum PF3D7_1345700 (Q8I6T2); Rattus norvegicus Idh2 (P56574); Rattus rattus Idh1 (P41562), Idh2 (P56574); Rhodomicrobium vannielii Rvan_1989 (E3I1D3); Saccharomyces cerevisiae IDP1 (P21954), IDP2 (P41939); Streptococcus suis; Streptomyces lividans; Sulfolobus solfataricus; Sus scrofa IDH2 (P33198); Teladorsagia circumcincta; Yarrowia lipolytica YALI0_F04095g (Q6C2Y4); Zea mays
   activators (+): Fab ID7; L-Aspartate; L-Glutamate; L-Glutamine; Magnesium chloride; Mg2+; Mn2+
   inhibitors (-): ATP; Adenosine 2',5'-bisphosphate; Ca2+; Citrate; Fab ID7; Fumarate; L-Glutamine; NAD+; NADH; Oxaloacetate; Reduced glutathione; Succinate; Tricarballylate; cis-Aconitate; trans-Aconitate
   cofactors: Cd2+; Co2+; Mg2+; Mn2+; Zn2+
150. Isocitrate <-> H2O + cis-Aconitate
   aconitate hydratase (EC 4.2.1.3): Bacillus cereus; Escherichia coli acnA (P25516), acnB (P36683); Mycobacterium bovis; Mycobacterium smegmatis acnA (A0QX20); Mycobacterium tuberculosis; Trypanosoma brucei brucei ACO (Q9NJQ8)
   cofactors: [4Fe-4S] cluster
151. NAD+ + Isocitrate <-> NADH + H+ + CO2 + 2-Oxoglutarate
   isocitrate dehydrogenase (NAD+) (EC 1.1.1.41): Acetobacter peroxydans; Acrididae; Bifidobacterium longum; Bos taurus IDH3B (O77784), IDH3A (P41563), IDH3G (Q58CP0); Brassica napus; Columba sp.; Escherichia coli; Homo sapiens IDH3B (O43837), IDH3A (P50213), IDH3G (P51553); Hydrogenobacter thermophilus; Lucilia sericata; Oncorhynchus mykiss; Phycomyces blakesleeanus; Pisum sativum; Rattus norvegicus Idh3g (P41565), Idh3B (Q68FX0), Idh3a (Q99NA5); Rhodomicrobium vannielii Rvan_1989 (E3I1D3); Solanum tuberosum; Streptococcus suis; Sus scrofa IDH3G (P41566), IDH3A (P56471), IDH3B (P56472); Teladorsagia circumcincta; Xenopus laevis
   isocitrate dehydrogenase (NADP+) (EC 1.1.1.42): Acidithiobacillus thiooxidans; Escherichia coli icd (P08200); Streptomyces lividans; Sulfolobus solfataricus; Thermus thermophilus
   homoisocitrate dehydrogenase (EC 1.1.1.87): Thermus thermophilus
   activators (+): 2',3'-dideoxy-ADP; 2'-O-methyl-ADP; 2-NH2-ADP; 3',5'-Cyclic AMP; 3'-deoxy-ADP; 7-Deazaadenosine 5'-diphosphate; ADP; ADP-alpha-S; ADP-amide; ADP-beta-S; AMP; AMP-PNP; ATP; Ca2+; Citrate; D-ara-ADP; Tricarballylate; dADP
   inhibitors (-): ATP; Adenylyl imidodiphosphate; Formycin 5'-diphosphate; NADH; NADPH; Oxaloacetate; Sulfate; alpha-ADP
   cofactors: Cd2+; Mg2+; Mn2+; Na+
152. Isocitrate <-> Glyoxylate + Succinate
   isocitrate lyase (EC 4.1.3.1): Acinetobacter calcoaceticus aceA (P28467); Escherichia coli; Saccharomyces cerevisiae ICL1 (P28240); Zea mays
   cofactors: Mg2+
153. (2S)-Lactyl-2-diphospho-5'-guanosine + 7,8-Didemethyl-8-hydroxy-5-deazariboflavin <-> GMP + Coenzyme F420-0
   2-phospho-L-lactate transferase (EC 2.7.8.28): Methanocaldococcus jannaschii cofD (Q58653)
   cofactors: Mg2+
154. O2 + 2,2',3-Trihydroxybiphenyl <-> 2-Hydroxy-6-oxo-6-(2-hydroxyphenyl)-hexa-2,4-dienoate
155. H2O + cis-4-Carboxymethylenebut-2-en-4-olide <-> 2-Maleylacetate
156. ADP + D-Glucose <-> AMP + D-Glucose 6-phosphate
   ADP-specific glucokinase (EC 2.7.1.147): Homo sapiens ADPGK (Q9BRR6); Mus musculus; Pyrococcus horikoshii glkA (O58328)
   inhibitors (-): 8-Bromo-AMP
157. ADP + D-Glucose <-> AMP + Glucose 6-phosphate
   ADP-specific glucokinase (EC 2.7.1.147): Pyrococcus furiosus glkA (Q9V2Z6)
158. ATP + D-Glucose <-> ADP + Glucose 6-phosphate
   hexokinase (EC 2.7.1.1): Bos taurus; Brugia malayi Bm4678 (Q56VN6); Homo sapiens HK1 (P19367); Rattus norvegicus; Saccharomyces cerevisiae; Schistosoma mansoni Q26609; Schizosaccharomyces pombe hxk1 (Q09756); Trypanosoma cruzi HK (Q8ST54)
   glucokinase (EC 2.7.1.2): Homo sapiens GCK (P35557)
   activators (+): Mg2+
   inhibitors (-): 1,5-Anhydroglucitol 6-phosphate; 6-Aminoglucose; AMP; Diphosphate
159. ATP + D-Glucose <-> ADP + D-Glucose 6-phosphate
   hexokinase (EC 2.7.1.1): Asterias amurensis; Bacteroides fragilis Q64YW5; Bos taurus HK1 (P27595); Botrytis cinerea hxk (A1Z0M7); Candida albicans HXK1 (Q59RW5); Drosophila melanogaster; Entamoeba histolytica HXK1 (Q27647), HXK2 (Q27648); Gallus gallus; Homo sapiens HK1 (P19367), GCK (P35557), HK2 (P52789), HK3 (P52790); Kluyveromyces lactis RAG5 (P33284); Mus musculus; Nicotiana tabacum HXK2 (Q6Q8A5); Oncorhynchus mykiss HK1 (Q5G1T8); Oryctolagus cuniculus; Pisum sativum; Plasmodium falciparum HK (Q02155); Rana catesbeiana; Rattus norvegicus Hk1 (P05708), Hk2 (P27881), Hk3 (P27926); Saccharomyces cerevisiae HXK1 (P04806), HXK2 (P04807); Salmo salar; Schizosaccharomyces pombe hxk2 (P50521); Solanum chacoense; Solanum tuberosum HXK1 (O64390); Sulfolobus tokodaii ST2354 (Q96Y14); Sus scrofa; Thermoproteus tenax hxk (Q7ZAH1); Trypanosoma brucei Tb10.70.5800 (Q38C41), HK (Q95PL2); Trypanosoma cruzi Tc00.1047053508951.20 (Q4D3P5), Tc00.1047053510121.20 (Q4DQ27), HK (Q8ST54)
   glucokinase (EC 2.7.1.2): Acer pseudoplatanus; Aeropyrum pernix glk (Q9YA47); Botrytis cinerea glk (A1Z0M6); Escherichia coli glk (P0A6V8); Homo sapiens GCK (P35557); Lactococcus lactis subsp. lactis glk (Q9CE25); Lysinibacillus sphaericus glck (A0SZU9); Mus musculus; Mycobacterium tuberculosis ppgK (A5U654); Oncorhynchus mykiss GK (O93314); Pisum sativum; Rattus norvegicus Gck (P17712); Saccharomyces cerevisiae GLK1 (P17709); Saccharum officinarum; Salmo salar; Streptococcus pyogenes
   N-acetylglucosamine kinase (EC 2.7.1.59): Escherichia coli nagK (P75959)
   N-acylmannosamine kinase (EC 2.7.1.60): Escherichia coli nanK (P45425)
   fructokinase (EC 2.7.1.4): Escherichia coli mak (P23917)
   allose kinase (EC 2.7.1.55): Escherichia coli alsK (P32718)
   activators (+): 5-({3-isopropoxy-5-[2-(3-thienyl)ethoxy]benzoyl}amino)-1,3,4-thiadiazole-2-carboxylic acid; 6-[(3isobutoxy-5-isopropoxybenzoyl)amino]nicotinic acid; Sorbitol
   inhibitors (-): (3-Bromo-phenyl)-aminomethylene-1,1-bisphosphonate; (9-Ethyl-9H-3-carbazolyl)-aminomethylene-1,1-biphosphonate; 1,5-Anhydro-D-glucitol 6-phosphate; 1,5-Anhydroglucitol 6-phosphate; 2,3-Bisphosphoglycerate; 2-(Pyridin-4-yl)-1-hydroxyethane-1,1-bisphosphonate; 2-Deoxy-D-glucose; 2-Phospho-D-glycerate; ADP; AMP; ATP4-; D-Fructose; D-Fructose 6-phosphate; D-Galactose; D-Glucosamine; D-Glucose 1,6-bisphosphate; D-Lyxose; D-Mannose; D-Xylose; Diphosphate; Fructose 1,6-bisphosphate; Fructose 6-phosphate; Geigerinin; Glycerate 3-phosphate; Glycerone phosphate; Mg2+; N-Acetyl-D-glucosamine; N-Acetylglucosamine; Phosphate; Phosphoenolpyruvate; Reduced glutathione; Stearate; Trehalose 6-phosphate; alpha,beta-Methylene ADP; alpha-D-Mannoheptulopyranose
   cofactors: Magnesium chloride; Mg2+
160. 4-Carboxymethyl-4-methylbut-2-en-1,4-olide <-> 3-Methyl-cis,cis-hexadienedioate
161. 4-Carboxymethyl-4-methylbut-2-en-1,4-olide <-> 4-Carboxymethyl-3-methylbut-2-en-1,4-olide

Pathway: Microbial metabolism in diverse environments (SABIO-RK).